MNXR114664: (S)-beta-tyrosine:[peptidyl-carrier protein] ligase (AMP-forming)

Reaction: diphosphate + (S)-beta-Tyrosyl-[pcp] + AMP = Peptidyl-carrier protein + ATP + (3S)-3-Azaniumyl-3-(4-hydroxyphenyl)propanoate
Not balanced or not checked.
EC numbers: 6.2.1.-

The same reaction in each source database:
- KEGG R11367 ((S)-beta-tyrosine:[peptidyl-carrier protein] ligase (AMP-forming)): ATP + (S)-beta-Tyrosine + Peptidyl-carrier protein <=> AMP + Diphosphate + (S)-beta-Tyrosyl-[pcp]
